Threonine metabolism

Organism: Toxoplasma gondii ME49
Source: Library of Apicomplexan Metabolic Pathways (LAMP)

Threonine is one of the ten essential amino acids in human, which needs to be obtained from the diet. Toxoplasma gondii and Neospora caninum possess the genes for four of the five enzymes involved in threonine biosynthesis from aspartate. The missing enzyme in the pathway is homoserine dehydrogenase. Lysine and threonine are the only amino acids which can be synthesised by cyst forming Coccidia, but absent in other Apicomplexa. The first two enzymes are common to the threonine biosynthesis and lysine biosynthesis pathways as the precursor substrate for these amino acids is aspartate. Of the 4 enzymes of threonine biosynthesis identified in the genome, homoserine kinase is the only enzyme identified by MS-based proteomics studies at least in the oocyst stage of T. gondii [1].
List of genes annotated as tRNA-Thr in T. gondii genome

Sources and fates of metabolites:
- substrate L-Aspartate, from Asparagine and aspartate metabolism, Host
- product O-acetyl-L-homoserine, used in ?

Enzymes:
- Homoserine dehydrogenase; EC Number: 1.1.1.3; Gene id: Missing in annotation
- Aspartate semialdehyde dehydrogenase; EC Number: 1.2.1.11; Gene id: TGME49_205420; Protein localisation: Cytosol; Localisation data source: GO annotation
- Homoserine O-acetyltransferase; EC Number: 2.3.1.31; Gene id: TGME49_320730
- Homoserine kinase; EC Number: 2.7.1.39; Gene id: TGME49_216640
- Aspartate kinase; EC Number: 2.7.2.4; Gene id: TGME49_227090
- Threonine synthase; EC Number: 4.2.3.1; Gene id: TGME49_220840
- Threonine-tRNA ligase; EC Number: 6.1.1.3; Gene id: TGME49_219430
- Threonine-tRNA ligase; EC Number: 6.1.1.3; Gene id: TGME49_300260; Protein localisation: Apicoplast; Localisation data source: Previous publication
- other listed genes: TGME49_015110, TGME49_015120, TGME49_024120, TGME49_043320
- other listed genes: TGME49_051720, TGME49_053840, TGME49_076950, TGME49_092180
- other listed genes: TGME49_100641, TGME49_100652
